Pathway figure: Targeting Pyrimidine Metabolism in the Era of Precision Cancer Medicine
Paper: Targeting Pyrimidine Metabolism in the Era of Precision Cancer Medicine. Wanyan Wang, et al. Front Oncol. 2021;11:684961. PMC8194085, F3
Possible Homo sapiens genes, matched automatically to the figure's text: CAD, BRAF, KRAS, PTEN, EGFR, STAT3, EGF, DHODH, PDK1, UMPS
Possible Mus musculus genes, matched automatically to the figure's text: Hif1a, Cad, Braf, Kras, Pten, ras, Egfr, Stat3, Egf, Dhodh, Pdk1, Umps

Caption: Oncogene reprogram pyrimidine metabolism in cancer Pyrimidine metabolism in cell is regulated by multiple oncogenes and suppressors. Upon the activation of epidermal growth factor, c-Myc dictates the CAD transcription by binding the CAD promoter while HIF-1α exhibits the same pharmacological effect without the participation of EGF. RAS-RAF-MEK-MAPK signaling pathway mediates the phosphorylation of CAD at T456 while PKA phosphorylates S1406 of CAD. Besides, mTOC1 activation following the PI3K/Akt signaling results in the S6K1-regulated phosphorylation of CAD at S1859, which is also inhibited by LKB1 and STAT3 pathways. Both modifications of CAD stimulate the pyrimidine de novo pathway flux and promote the pyrimidine synthesis. Cancer cells with BRAF, KRAS as well as PTEN mutation dependent more on pyrimidine de novo pathway and exhibit synthetic lethal vulnerability upon DHODH inhibitor. Most importantly, p53 activation is potentially related to the dysfunction of DHODH.
